Rodent models for compulsive alcohol intake
Rodent models for compulsive alcohol intake. F. Woodward Hopf, et al. Alcohol. ;48(3):253-264. PMC4993047, F1

Several independent yet critical neuroadaptations (e.g., decreased DRD2 in DLS, increased NR2C in NAcore, 14-3-3ζ, and neuropeptides in CeA) likely all sustain activity in what could be called the “compulsive network”. Many regions in this circuit overlap with those proposed for motivation/action networks, including mPFC areas, basolateral and central amygdala, NAcb, and DLS. This circuit would in part be activated because of conflict during ethanol intake (wanting ethanol versus avoiding aversion); this would be considered strong top-down activation, since it would originate from cortical areas central for processing the conflict. Although the cortical regions and DLS were directly implicated in compulsivity, the CeA promotes compulsive alcohol drinking, but the mechanism remains unresolved. One possibility is that cortical activation of the CeA (through intermediary regions) during conflict generates physical/hormonal sensations which are then sensed as feedback meant to invigorate action, in this case ethanol intake or seeking in the face of challenge; this is essentially the Somatic Marker Hypothesis of Damasio (). The line without arrow between NAcore and CeA indicates interesting co-activity (e.g., ), although the intermediary regions and directions of interaction are uncertain. Much remains to be discovered about how the parts of the circuit shown interact to drive pathological ethanol or drug intake. See main text for further details. BG: basal ganglia (direct and indirect pathway); DR: dopamine receptor; GR: glucocorticoid receptor.
